Organism: Pseudomonas putida (strain GB-1)

Sub-pathway: L-homocysteine from S-adenosyl-L-homocysteine
Step 1 of 1: Adenosylhomocysteinase, gene ahcY (PputGB1_5025), UniProt B0KM00, EC 3.13.2.1
  S-adenosyl-L-homocysteine + H2O = L-homocysteine + adenosine [RHEA:21708]
  Cofactors: NAD(+)
  Location: Cytoplasm
  Evidence for the pathway: by sequence model

Pathway: L-homocysteine biosynthesis (amino-acid biosynthesis) in Pseudomonas putida (strain GB-1).
